ALPP: innate immunity interactions
Curated in InnateDB. Organism: Homo sapiens.

- ALPP interacts with KRTAP10-3 (physical association). two hybrid, PMID 25416956
- ALPP interacts with KRTAP4-12 (physical association). two hybrid, PMID 25416956
- ALPP interacts with KRTAP5-9 (physical association). two hybrid, PMID 25416956
- IL1B physically interacts with ALPP (physical interaction; IL1B dna). affinity chromatography technology, PMID 9099704